Possible Homo sapiens genes, matched automatically to the figure's text: SF1, U2AF2, SNRPB2, SNRPA1, HTATSF1, SF3B4, SF3A1, SF3B1, SF3B3, SF3A3, RNPS1, LSM7, SART1, ZMAT2, LSM5, RNF113A, SYF2, RBM22, BUD31, CACTIN, CPSF6, TFIP11, PPWD1, KIN, DDX23, RBMX2, PUF60

Caption: Adapted from . Schematic drawing of the pre-mRNA splicing pathway. The assembly of an activated spliceosome onto a nascent transcript is necessary for pre-mRNA splicing to occur. Assembly begins when U1 and U2 bind to the 5′ and 3′ splice sites, respectively (Complexes E and A). The U5/U4/U6 tri-snRNP then binds (Complex B), followed by rearrangement of the spliceosomal complex which releases U1 and U4 (Complex B*). The first catalytic step of splicing occurs next, resulting in the release of the intron at the 5′ splice site, and subsequent formation of the lariat intermediate (Complex C). The second catalytic step then occurs, completely excising the intron and associated splicing complexes (post-splicing complex), resulting in fully spliced exons, which then undergo further processing and export from the nucleus. The post-splicing complex undergoes disassembly, and the cycle can begin again. The C. elegans splicing factor orthologs that display overproliferation and/or Mog phenotypes () are listed near the step(s) where the yeast/human proteins have been shown to act (boxes), or listed in circles (to indicate those that function in processes not shown). YTD = the splicing step(s) in which these genes function is yet to be determined.
Paper: PRP-17 and the pre-mRNA splicing pathway are preferentially required for the proliferation versus meiotic development decision and germline sex determination in Caenorhabditis elegans. Jessica Amrozowicz Kerins, et al. Dev Dyn. ;239(5):1555-1572. PMC3097115, F5
Pathway figure: PRP-17 and the pre-mRNA splicing pathway are preferentially required for the proliferation versus meiotic development decision and germline sex determination in Caenorhabditis elegans
